Organism: Homo sapiens

Complexes listed under this subunit:
1. [this subunit] x2 [PDB; PDB:6bjn, PDB:6bjo, PDB:6ar4]

Subunit: PICK1